Text mining of the figure suggests these Homo sapiens genes: MIOX, UXS1

Caption: UDP-D-GlcA is a precursor of several cell wall polysaccharides and is synthesized by two pathways. The main pathway involves oxidation of UDP-D-Glc into UDP-D-GlcA by enzyme UGD (Red). Alternative involves conversion of inositol into D-GlcA by enzyme MIOX (blue). D-GlcA is further converted into UDP-D-GlcA. UDP-D-GlcA: UDP-D-glucuronic acid, UDP-D-Glc: UDP-glucose, UGD: UDP-glucose dehydrogenase, MIOX: myo-inositol oxygenase, UDP-D-GalA: UDP-D-galacturonic acid, UDP-Gal: UDP-D-galactose, UDP-Rha: UDP-L-rhamnose, D-Glc-6P: Glucose-6-phospahate, GDP-D-Man: GDP-D-mannose, GDP-L-Fuc: GDP-L-fucose, D-Fru-6P: D-Fructose-6-phospahate, Inositol-1-P: Inositol-1-phosphate, D-Glc-1P: D-Glucose-1-phospahate, D-GlcA: D-glucuronic acid.
Paper: Cell Wall Ingrowths in Nematode Induced Syncytia Require UGD2 and UGD3 . Shahid Siddique, et al. PLoS One. 2012;7(7):e41515. PMC3406070, F1
Pathway figure: Cell Wall Ingrowths in Nematode Induced Syncytia Require UGD2 and UGD3
